RHEA:80735: polyprenol dehydrogenase [NAD(P)H]

Enzyme classification: EC 1.1.1.441, polyprenol dehydrogenase [NAD(P)H]
Equation: a di-trans,poly-cis-dolichol + NAD(+) = a di-trans,poly-cis-dolichal + NADH + H(+)
Left side:
- a di-trans,poly-cis-dolichol: POLYMER:19495; formula C20H36O(C5H8)n-1, charge (0)(0)n-1; polymer of CHEBI:16091
- NAD(+) [NAD(1−)]: CHEBI:57540; formula C21H26N7O14P2, charge -1; SMILES NC(=O)c1ccc[n+]([C@@H]2O[C@H](COP(=O)([O-])OP(=O)([O-])OC[C@H]3O[C@@H](n4cnc5c(N)ncnc54)[C@H](O)[C@@H]3O)[C@@H](O)[C@H]2O)c1
Right side:
- a di-trans,poly-cis-dolichal: POLYMER:19537; formula C20H34O(C5H8)n-1, charge (0)(0)n-1; polymer of CHEBI:231637
- NADH [NADH(2−)]: CHEBI:57945; formula C21H27N7O14P2, charge -2; SMILES NC(=O)C1=CN([C@@H]2O[C@H](COP(=O)([O-])OP(=O)([O-])OC[C@H]3O[C@@H](n4cnc5c(N)ncnc54)[C@H](O)[C@@H]3O)[C@@H](O)[C@H]2O)C=CC1
- H(+) [hydron]: CHEBI:15378; formula H, charge 1; SMILES [H+]
Status: approved, chemically balanced.
Gene Ontology function: GO:0004022 alcohol dehydrogenase (NAD+) activity
Cross-references: MetaCyc RXN-24568
Specific form of: a primary alcohol + NAD(+) = an aldehyde + NADH + H(+) (RHEA:10736)

Enzymes curated in Swiss-Prot (3 proteins, 3 organisms):
- Homo sapiens (Human): DHRSX, Polyprenol dehydrogenase (Q8N5I4; physiological direction right-to-left; experimental; PMID:38821050)
- Danio rerio (Zebrafish) (Brachydanio rerio): dhrsx, Polyprenol dehydrogenase (B8A5W4; physiological direction right-to-left; by similarity)
- Mus musculus (Mouse): Dhrsx, Polyprenol dehydrogenase (Q8VBZ0; physiological direction right-to-left; by similarity)

Literature: PMID:38821050
